Reaction: NAD+ + Androst-5-ene-3beta,17beta-diol <-> NADH + H+ + 3beta-Hydroxyandrost-5-en-17-one (SABIO-RK)

Homo sapiens: 3(or 17)beta-hydroxysteroid dehydrogenase (EC 1.1.1.51), HSD17B10 (Q99714). Source: Human brain short chain L-3-hydroxyacyl coenzyme A dehydrogenase is a single-domain multifunctional enzyme. Characterization of a novel 17beta-hydroxysteroid dehydrogenase (PMID 10329704).
  NAD+ + Androst-5-ene-3beta,17beta-diol => NADH + 3beta-Hydroxyandrost-5-en-17-one + H+; tissue brain
Rattus norvegicus: 3(or 17)beta-hydroxysteroid dehydrogenase (EC 1.1.1.51), Akr1c12 (Q2MHD9). Source: Molecular cloning of a novel type of rat cytoplasmic 17beta-hydroxysteroid dehydrogenase distinct from the type 5 isozyme (PMID 16788056).
  H+ + 3beta-Hydroxyandrost-5-en-17-one + NADH => Androst-5-ene-3beta,17beta-diol + NAD+; tissue liver; rate law Michaelis-Menten; recombinant; pH 7.4, 25 °C; concentration(3beta-Hydroxyandrost-5-en-17-one) 2e-05 M, kcat 0.001 s^-1, concentration(NADH) 0.0001 M